A human gene variant entry

[Variations]
* mutations; OmimVar: 609014

[Networks]
* Valine, leucine and isoleucine degradation (nt06024)

[Diseases]
* 3-Methylcrotonylglycinuria (H00181)

Name of this variant: MCCC2 deficiency
KEGG variant 64087v1, Homo sapiens
Type: Loss of function
Gene: MCCC2  methylcrotonyl-CoA carboxylase subunit 2

[References]
* Baumgartner MR et al. The molecular basis of human 3-methylcrotonyl-CoA carboxylase deficiency. J Clin Invest 107:495-504 (2001) PMID:11181649
